A glycan

Properties:
* Mass: 1321.3
* Composition: (Glc)3 (Glc6Me)1 (LFuc2Me)1 (LRha2Me)2 (LRha4Me)1

The glycan described above: (Glc)3 (Glc6Me)1 (LFuc2Me)1 (LRha2Me)2 (LRha4Me)1
KEGG glycan G05874

Cross-references:
* CCSD
* GlyTouCan: G01875TD
* JCGGDB: JCGG-STR022160
